Possible Homo sapiens genes, matched automatically to the figure's text: NEK9, TEAD1, TKT, G6PD

Caption: PRLR-SF inhibits pentose phosphate pathway through NEK9-YAP/TEAD1-G6PD/TKT axis in PDAC cells.
Paper: The short isoform of PRLR suppresses the pentose phosphate pathway and nucleotide synthesis through the NEK9-Hippo axis in pancreatic cancer. Huizhen Nie, et al. Theranostics. 2021;11(8):3898-3915. PMC7914341, F8
Pathway figure: PRLR-SF inhibits pentose phosphate pathway through NEK9-YAP/TEAD1-G6PD/TKT axis in PDAC cells
